EC 2.4.1.255: protein O-GlcNAc transferase (BRENDA) (part 3 of 7)
Reaction: UDP-N-acetyl-alpha-D-glucosamine + [protein]-L-serine = UDP + [protein]-3-O-(N-acetyl-beta-D-glucosaminyl)-L-serine

Metals and ions:
- the enzyme is metal-independent; Homo sapiens [Tvaroska 2012]
- Ca2+ (activates); Mus musculus [Sakaidani 2012]
- Mg2+ (activates); Mus musculus [Sakaidani 2012]
- Mg2+ (manganese choride 5 mM, essential for binding, although divalent cations are not required for activity); Rattus norvegicus [Haltiwanger 1992]
- Mn2+ (activates, highest activity in the presence of 1 mM Mn2+); Mus musculus [Sakaidani 2012]

Activators (+):
- GPX1 activity is increased about 0.5fold by OGT; Homo sapiens [Yang 2010]
- beginning 12 h after treatment, glucose deprived human hepatocellular carcinoma (HepG2) cells demonstrate a 7.8fold increase in total O-GlcNAc modification compared with cells cultured in normal glucose (5 mM); Homo sapiens [Taylor 2008]
- insulin signaling stimulates tyrosine phosphorylation of OGT, increases its catalytic activity, affects OGT localization, and results in the O-GlcNAc modification of STAT3, a key kinase and transcription factor in 3T3-L1 adipocytes; Mus musculus [Whelan 2008]
- nearly all of the peptides became better acceptors as the concentration of UDP-GlcNAc increased with the exception of the YSPTSPSYSPTSPS; Rattus norvegicus [Kreppel 1999]
- Ataxin-10 (Atx-10 increases OGT activity 2fold); Rattus norvegicus, Homo sapiens [Maerz 2006]
- Ataxin-10 (encoded by the SCA10 (spinocerebellar ataxia type 10) gene, interacts with O-GlcNAc transferase OGT in pancreatic beta cells); Homo sapiens [Andrali 2005]
- CoCl2 (stress treatment induces higher levels of OGT protein expression); Chlorocebus aethiops [Zachara 2004]
- D-glucose (immunoblot analysis of OGTase expression in RASM cells. The amount of the 78 kDa subunit is significantly increased in the high glucose, but no significant increase in the amount of the 110 kDa subunit is observed. OGTase expression and activity increased in the RASM cells cultured in the 20 mM glucose); Rattus norvegicus [Akimoto 2001]
- dithiothreitol increases the activity of wild type OGT; Homo sapiens [Lazarus 2005]
- ethanol (stress treatment induces higher levels of OGT protein expression); Chlorocebus aethiops [Zachara 2004]
- H2O2 (stress treatment induces higher levels of OGT protein expression); Chlorocebus aethiops [Zachara 2004]
- hyperglycemia (increases O-GlcNAc levels in pancreatic beta cells, which appears to interfere with beta-cell function); Homo sapiens [Andrali 2005]
- Insulin (tyrosine phosphorylation of OGT increases significantly after a 10 min insulin treatment); Mus musculus [Whelan 2008]
- NaCl (stress treatment induces higher levels of OGT protein expression); Chlorocebus aethiops [Zachara 2004]
- O-(2-acetamido-2-deoxy-D-glucopyranosylidene)amino N-phenylcarbamate (inhibitor of O-GlcNAcase, increase of the level of O-GlcNAc modifications); Homo sapiens [Golks 2007]
- sodium arsenite (stress treatment induces higher levels of OGT protein expression); Chlorocebus aethiops [Zachara 2004]
- UDP-N-acetyl-D-glucosamine; Mus musculus [Xu 2012]
- UVB light (stress treatment induces higher levels of OGT protein expression); Chlorocebus aethiops [Zachara 2004]
- vanadate (tyrosine phosphatase inhibitor sodium vanadate, treatment increases OGT activity. When insulin is added to cells preincubated with sodium vanadate, there is a further increase in OGT activity versus inhibitor alone); Mus musculus [Whelan 2008]

Inhibitors (-):
- not inhibited by EDTA; Mus musculus [Sakaidani 2012]
- testing UDP-GlcNAc/UDP analogues and evaluate their inhibitory properties and structural binding modes in vitro. These analogues are not active on living cells, they inhibit the enzyme in the micromolar range and together with the structural data provide useful templates for further optimisation; Homo sapiens, Xanthomonas campestris pv. campestris [Dorfmueller 2011, Dorfmueller 2010]
- the isolated tetratricopeptide repeat domain of OGT competitively inhibits glycosylation of the OID protein, but does not inhibit glycosylation of small peptides, providing kinetic evidence for the role of the tetratricopeptide repeat domain as a protein substrate docking site; Rattus norvegicus [Iyer 2003]
- (2Z)-2-[(4-chlorophenyl)imino]-4-oxo-3-(2-tricyclo[3.3.1.1(3,7)]dec-1-ylethyl)-1,3-thiazinane-6-carboxylic acid (donor analogue displacement probes); Homo sapiens [Gross 2005]
- 1-(4-acetamidophenyl)-4-([1,1'-biphenyl]-4-yl)-1H-1,2,3-triazole (i.e. APBT, cell-permeable inhibitor, able to inhibit OGlcNAcylation in cells without significant effects on cell viability); Homo sapiens [Wang 2017]
- 1-(4-acetamidophenyl)-4-(diphenylhydroxymethyl)-1H-1,2,3-triazole; Homo sapiens [Wang 2017]
- 1-(4-acetamidophenyl)-4-(naphthalen-2-yl)-1H-1,2,3-triazole (i.e. APNT, cell-permeable inhibitor, able to inhibit OGlcNAcylation in cells without significant effects on cell viability); Homo sapiens [Wang 2017]
- 1-(4-chloroacetamidophenyl)-4-([1,1'-biphenyl]-4-yl)-1H-1,2,3-triazole; Homo sapiens [Wang 2017]
- 1-(4-chloroacetamidophenyl)-4-(diphenylhydroxymethyl)-1H-1,2,3-triazole; Homo sapiens [Wang 2017]
- 1-(4-chloroacetamidophenyl)-4-(naphthalen-2-yl)-1H-1,2,3-triazole; Homo sapiens [Wang 2017]
- 2,4,5,6-tetraoxypyrimidine; Homo sapiens [Trapannone 2016b]
- 3-(2-adamantanylethyl)-2-[(4-chlorophenyl)azamethylene]-4-oxo-1,3-thiazaperhydroine-6-carboxylic acid; Homo sapiens [Trapannone 2016b]
- 3-(4-cyanobenzylthio)-1-(thiophen-2-yl)-5,6,7,8-tetrahydroisoquinoline-4-carboxylic acid (donor analogue displacement probes); Homo sapiens [Gross 2005]
- 3-[2-adamantanylethyl]-2-[[4-chlorophenyl]azamethylene]-4-oxo-1,3-thiazaperhyd roine-6-carboxylic acid (endothelin 1 effects are not observed when vessels are previously instilled with anti-O-GlcNAc transferase antibody or after incubation with an O-GlcNAc transferase inhibitor (100 microMol)); Rattus norvegicus [Lima 2010]
- 4-azidoiodoacetanilide; Homo sapiens [Wang 2017]
- 4-methoxyphenyl 5-acetyl-3-hydroxy-2-oxo-2,3-dihydro-1H-indole-1-carboxylate (the compound fully inactivates the enzyme within 5 min at a 1:1 ratio of inhibitor:enzyme); Homo sapiens [Jiang 2012]
- 4-methoxyphenyl 6-acetyl-2-oxobenzo[d]oxazole-3(2H)-carboxylate; Homo sapiens [Trapannone 2016b]
- 4-methoxyphenyl 6-chloro-3-hydroxy-2-oxo-2,3-dihydro-1H-indole-1-carboxylate (about 30% inhibition with a 3fold excess of inhibitor); Homo sapiens [Jiang 2012]
- 5'-O-(hydroxy[3-[(2R,3R)-3-hydroxypyrrolidin-2-yl]propyl]phosphoryl)uridine; Homo sapiens [Ghirardello 2018]
- 5'-O-(hydroxy[3-[(2R,3R,4S,5R)-3,4,5-trihydroxypyrrolidin-2-yl]propyl]phosphoryl)uridine; Homo sapiens [Ghirardello 2018]
- 5'-O-(hydroxy[3-[(2R,3R,4S,5R)-3,4,5-tris(benzyloxy)pyrrolidin-2-yl]propyl]phosphoryl)uridine; Homo sapiens [Ghirardello 2018]
- 5'-O-[[(2-(N-acetyl-akoga-D-glucosaminopyranosyl)-2,3-dihydro-1H-1,2,3-triazol-4-yl)methyl](hydroxy)phosphoryl]uridine; Homo sapiens [Ghirardello 2018]
- 5'-O-[[(2-(N-acetyl-beta-D-glucosaminopyranosyl)-2,3-dihydro-1H-1,2,3-triazol-4-yl)methyl](hydroxy)phosphoryl]uridine; Homo sapiens [Ghirardello 2018]
- 5'-O-[[(2-alpha-D-glucopyranosyl-2,3-dihydro-1H-1,2,3-triazol-4-yl)methyl](hydroxy)phosphoryl]uridine; Homo sapiens [Ghirardello 2018]
- 5'-O-[[(2-beta-D-glucopyranosyl-2,3-dihydro-1H-1,2,3-triazol-4-yl)methyl](hydroxy)phosphoryl]uridine; Homo sapiens [Ghirardello 2018]
- 5'-O-[[3-(alpha-D-glucopyranosyl)propyl](hydroxy)phosphoryl]uridine; Homo sapiens [Ghirardello 2018]
- 5'-O-[[3-(N-acetyl-alpha-D-glucosaminopyranosyl)propyl](hydroxy)phosphoryl]uridine; Homo sapiens [Ghirardello 2018]
- 5'-O-[[3-[(2R,3R)-3-(benzyloxy)pyrrolidin-2-yl]propyl](hydroxy)phosphoryl]uridine; Homo sapiens [Ghirardello 2018]
- 5'-O-[[3-[(2R,3S,4S)-3,4-bis(benzyloxy)pyrrolidin-2-yl]propyl](hydroxy)phosphoryl]uridine; Homo sapiens [Ghirardello 2018]
- 5'-O-[[3-[(2R,3S,4S)-3,4-dihydroxypyrrolidin-2-yl]propyl](hydroxy)phosphoryl]uridine; Homo sapiens [Ghirardello 2018]
- 5'-O-[[3-[(2S,3S,4R)-3,4-dihydroxypyrrolidin-2-yl]propyl](hydroxy)phosphoryl]uridine; Homo sapiens [Ghirardello 2018]
- 5'-O-[hydroxy(phosphonomethyl)phosphoryl]uridine (non-hydrolysable alpha,beta-methylene bisphosphonate analogue with the diphosphate oxygen replaced by a methylene group); Homo sapiens [Dorfmueller 2011]
- alloxan; Homo sapiens, Rattus norvegicus [Lazarus 2005, Liu 2012]
- alloxan (low micromolar inhibitor); Homo sapiens [Dorfmueller 2011]
- ATP (has a much lower affinity for OGT); Rattus norvegicus [Okuyama 2003]
- benzoxazolinone; Homo sapiens [Wang 2017]
- benzyl-2-acetamido-2-deoxy-alpha-D-galactopyranoside; Homo sapiens [Trapannone 2016b]
- C-UDP; Homo sapiens [Trapannone 2016b]
- CDP; Rattus norvegicus [Haltiwanger 1992]
- ethyl (R)-4-(2-(2-((2-ethoxy-2-oxoethyl)(thiophen-2-ylmethyl)amino)-2-oxo-1-((2-oxo-1,2-dihydroquinoline)-6-sulfonamido)ethyl)phenoxy)butanoate; Homo sapiens [Martin 2018]
- ethyl (R)-N-(2-((7-chloro-2-oxo-1,2-dihydroquinoline)-6-sulfonamido)-2-(2-methoxyphenyl)acetyl)-N-(thiophen-2-ylmethyl)glycinate; Homo sapiens [Martin 2018]
- GlcNAc (inhibited by GlcNAc, but not by GalNAc); Bos taurus [Gao 2001]
- goblin1 (bisubstrate-linked inhibitor in which the acceptor serine in the peptide VTPVSTA is covalently linked to UDP, eliminating the GlcNAc pyranoside ring. Goblin1 co-crystallizes with OGT, revealing an ordered C3 linker and retained substrate-binding modes, and binds the enzyme with micromolar affinity, inhibiting glycosyltransfer on to protein and peptide substrates); Homo sapiens [Borodkin 2014]
- KCl (50 mM causes 66% inhibition); Rattus norvegicus [Haltiwanger 1992]
- KCl (lowers OGT activity by reducing enzyme affinity for UDP-GlcNAc); Rattus norvegicus [Okuyama 2003]
- methyl (R)-N-(2-(2-methoxyphenyl)-2-((2-oxo-1,2-dihydroquinoline)-6-sulfonamido)acetyl)-N-(thiophen-2-ylmethyl)glycinate; Homo sapiens [Martin 2018]
- N-ethylmaleimide; Homo sapiens [Lazarus 2005]
- NaCl; Rattus norvegicus [Okuyama 2003]
- NaCl (50 mM causes 66% inhibition); Rattus norvegicus [Haltiwanger 1992]
- NaH2PO4; Rattus norvegicus [Okuyama 2003]
- O-(2-acetamido-2-deoxy-D-glucopyranosylidene) amino N-phenylcarbamate; Homo sapiens [Taylor 2008]
- phenyl 3-hydroxy-2-oxo-2,3-dihydro-1H-indole-1-carboxylate (about 70% inhibition with a 3fold excess of inhibitor); Homo sapiens [Jiang 2012]
- phenyl 3-hydroxy-5-methoxy-2-oxo-2,3-dihydro-1H-indole-1-carboxylate (about 10% inhibition with a 3fold excess of inhibitor); Homo sapiens [Jiang 2012]
- phenyl 3-hydroxy-5-nitro-2-oxo-2,3-dihydro-1H-indole-1-carboxylate (about 60% inhibition with a 3fold excess of inhibitor); Homo sapiens [Jiang 2012]
- phenyl 6-chloro-2-oxobenzo[d]oxazole-3(2H)-carboxylate (donor analogue displacement probes); Homo sapiens [Gross 2005]
- phenyl 6-chloro-3-hydroxy-2-oxo-2,3-dihydro-1H-indole-1-carboxylate (the compound causes an irreversible loss of enzyme activity, about 48% inhibition with a 3fold excess of inhibitor); Homo sapiens [Jiang 2012]
- thiouridine diphosphate (SUDP); Rattus norvegicus [Haltiwanger 1992]
- UDP; Homo sapiens [Trapannone 2016b]
- UDP (UDP, UTP, and UDP-GlcNAc are all equally potent inhibitors of the activity); Rattus norvegicus [Haltiwanger 1992]
- UDP (inhibits by excess); Xanthomonas campestris [Martinez-Fleites 2008]
- UDP (product inhibition); Homo sapiens, Xanthomonas campestris pv. campestris [Dorfmueller 2011, Dorfmueller 2010]
- UDP completely inhibiting; Homo sapiens [Lubas 2000]
- UDP-1-deoxy-1-methylene-N-acetyl-alpha-D-glucosamine (binds weakly); Xanthomonas campestris pv. campestris [Dorfmueller 2010]
- UDP-1-deoxy-1-methylene-N-acetyl-alpha-D-glucosamine (weak hOGT inhibitor); Homo sapiens [Dorfmueller 2011]
- UDP-1-deoxy-1-thio-N-acetyl-alpha-D-glucosamine (a sub-millimolar inhibitor of hOGT and substrate binding probe); Homo sapiens [Dorfmueller 2011]
- UDP-1-deoxy-1-thio-N-acetyl-alpha-D-glucosamine (binds weakly); Xanthomonas campestris pv. campestris [Dorfmueller 2010]
- UDP-5-thio-N-acetyl-alpha-D-glucosamine; Homo sapiens [Trapannone 2016b]
- UDP-C-GlcNAc; Homo sapiens [Trapannone 2016b]
- UDP-galactose (much lower affinity for OGT compared with UDP-GlcNAc); Rattus norvegicus [Okuyama 2003]
- UDP-GalNAc (UMP and UDP-GalNAc are 100fold less potent than UDP, UTP, and UDP-GlcNAc); Rattus norvegicus [Haltiwanger 1992]
- UDP-GlcNAc; Rattus norvegicus [Okuyama 2003]
- UDP-GlcNAc (UDP, UTP, and UDP-GlcNAc are all equally potent inhibitors of the activity); Rattus norvegicus [Haltiwanger 1992]
- UDP-glucose (much lower affinity for OGT compared with UDP-GlcNAc); Rattus norvegicus [Okuyama 2003]
- UDP-N-acetyl-5-deoxy-5-thio-alpha-D-glucosamine (effective inhibitor); Homo sapiens [Lazarus 2012]
- UDP-S-GlcNAc; Homo sapiens, Drosophila melanogaster [Dorfmueller 2011, Mariappa 2015, Trapannone 2016b]
- UMP (UMP and UDP-GalNAc are 100fold less potent than UDP, UTP, and UDP-GlcNAc); Rattus norvegicus [Haltiwanger 1992]
- uridine 5'-[[(2-acetylamino-5-hydroxymethyl-benzyl)-phosphono]phosphate] (designed to mimic the transition state of the natural donor involved in the enzymatic reaction. The analogue shows low activity as an inhibitor); Homo sapiens [Im 2016]
- UTP (UDP, UTP, and UDP-GlcNAc are all equally potent inhibitors of the activity); Rattus norvegicus [Haltiwanger 1992]
- UTP (has a high affinity for OGT); Rattus norvegicus [Okuyama 2003]

Ki:
- 0.0362 mM for UDP-S-GlcNAc (pH 7.5, temperature not specified in the publication); Drosophila melanogaster [Mariappa 2015]

IC50:
- 0.00018 mM for UDP-GlcNAc; Rattus norvegicus [Haltiwanger 1992]
- 0.0002 mM for UDP; Rattus norvegicus [Haltiwanger 1992]
- 0.0002 mM for UTP; Rattus norvegicus [Haltiwanger 1992]
- 0.00025 mM for UDP-GlcNAc; Rattus norvegicus [Okuyama 2003]
- 0.0005 mM for UTP; Rattus norvegicus [Okuyama 2003]
- 0.0018 mM for UDP; Homo sapiens [Dorfmueller 2011]
- 0.0018 mM for UDP (pH and temperature not specified in the publication); Homo sapiens [Trapannone 2016b]
- 0.0042 mM for UDP-glucose (much lower affinity for OGT compared with UDP-GlcNAc); Rattus norvegicus [Okuyama 2003]
- 0.008 mM for goblin1 (pH 7.5, 22°C); Homo sapiens [Borodkin 2014]
- 0.009 mM for 5'-O-[hydroxy(phosphonomethyl)phosphoryl]uridine; Homo sapiens [Dorfmueller 2011]
- 0.009 mM for C-UDP (pH and temperature not specified in the publication); Homo sapiens [Trapannone 2016b]
- 0.01 mM for 4-methoxyphenyl 6-acetyl-2-oxobenzo[d]oxazole-3(2H)-carboxylate (pH and temperature not specified in the publication); Homo sapiens [Trapannone 2016b]
- 0.01 mM for phenyl 6-chloro-2-oxobenzo[d]oxazole-3(2H)-carboxylate (ncOGT); Homo sapiens [Gross 2005]
- 0.0119 mM for benzoxazolinone (pH 7.4, 37°C); Homo sapiens [Wang 2017]
- 0.013 mM for UDP-galactose (much lower affinity for OGT compared with UDP-GlcNAc); Rattus norvegicus [Okuyama 2003]
- 0.016 mM for UDP-GalNAc; Rattus norvegicus [Haltiwanger 1992]
- 0.018 mM for 2,4,5,6-tetraoxypyrimidine (pH and temperature not specified in the publication); Homo sapiens [Trapannone 2016b]
- 0.018 mM for alloxan; Homo sapiens [Dorfmueller 2011]
- 0.018 mM for UDP; Rattus norvegicus [Haltiwanger 1992]
- 0.019 mM for UMP; Rattus norvegicus [Haltiwanger 1992]
- 0.027 mM for phenyl 6-chloro-2-oxobenzo[d]oxazole-3(2H)-carboxylate (sOGT); Homo sapiens [Gross 2005]
- 0.03 mM for (2Z)-2-[(4-chlorophenyl)imino]-4-oxo-3-(2-tricyclo[3.3.1.1(3,7)]dec-1-ylethyl)-1,3-thiazinane-6-carboxylic acid (sOGT); Homo sapiens [Gross 2005]
- 0.041 mM for UDP-1-deoxy-1-methylene-N-acetyl-alpha-D-glucosamine; Homo sapiens [Dorfmueller 2011]
- 0.041 mM for UDP-C-GlcNAc (pH and temperature not specified in the publication); Homo sapiens [Trapannone 2016b]
- 0.053 mM for (2Z)-2-[(4-chlorophenyl)imino]-4-oxo-3-(2-tricyclo[3.3.1.1(3,7)]dec-1-ylethyl)-1,3-thiazinane-6-carboxylic acid (ncOGT); Homo sapiens [Gross 2005]
- 0.053 mM for 3-(2-adamantanylethyl)-2-[(4-chlorophenyl)azamethylene]-4-oxo-1,3-thiazaperhydroine-6-carboxylic acid (pH and temperature not specified in the publication); Homo sapiens [Trapannone 2016b]
- 0.06 mM for 3-(4-cyanobenzylthio)-1-(thiophen-2-yl)-5,6,7,8-tetrahydroisoquinoline-4-carboxylic acid (sOGT); Homo sapiens [Gross 2005]
- 0.0667 mM for 1-(4-acetamidophenyl)-4-(naphthalen-2-yl)-1H-1,2,3-triazole (pH 7.4, 37°C); Homo sapiens [Wang 2017]
- 0.0683 mM for UDP-S-GlcNAc (pH 7.5, temperature not specified in the publication); Drosophila melanogaster [Mariappa 2015]
- 0.0717 mM for 1-(4-chloroacetamidophenyl)-4-(naphthalen-2-yl)-1H-1,2,3-triazole (pH 7.4, 37°C); Homo sapiens [Wang 2017]
- 0.0893 mM for 1-(4-chloroacetamidophenyl)-4-(diphenylhydroxymethyl)-1H-1,2,3-triazole (pH 7.4, 37°C); Homo sapiens [Wang 2017]
- 0.0912 mM for 1-(4-chloroacetamidophenyl)-4-([1,1'-biphenyl]-4-yl)-1H-1,2,3-triazole (pH 7.4, 37°C); Homo sapiens [Wang 2017]
- 0.093 mM for UDP-1-deoxy-1-thio-N-acetyl-alpha-D-glucosamine; Homo sapiens [Dorfmueller 2011]
- 0.093 mM for UDP-S-GlcNAc (pH and temperature not specified in the publication); Homo sapiens [Trapannone 2016b]
- 0.102 mM for 5'-O-(hydroxy[3-[(2R,3R,4S,5R)-3,4,5-tris(benzyloxy)pyrrolidin-2-yl]propyl]phosphoryl)uridine (pH and temperature not specified in the publication); Homo sapiens [Ghirardello 2018]
- 0.139 mM for 1-(4-acetamidophenyl)-4-([1,1'-biphenyl]-4-yl)-1H-1,2,3-triazole (pH 7.4, 37°C); Homo sapiens [Wang 2017]
- 0.231 mM for 5'-O-[[(2-(N-acetyl-beta-D-glucosaminopyranosyl)-2,3-dihydro-1H-1,2,3-triazol-4-yl)methyl](hydroxy)phosphoryl]uridine (pH and temperature not specified in the publication); Homo sapiens [Ghirardello 2018]
- 0.589 mM for 5'-O-[[(2-(N-acetyl-akoga-D-glucosaminopyranosyl)-2,3-dihydro-1H-1,2,3-triazol-4-yl)methyl](hydroxy)phosphoryl]uridine (pH and temperature not specified in the publication); Homo sapiens [Ghirardello 2018]
- 0.718 mM for 5'-O-[[3-[(2R,3R)-3-(benzyloxy)pyrrolidin-2-yl]propyl](hydroxy)phosphoryl]uridine (pH and temperature not specified in the publication); Homo sapiens [Ghirardello 2018]
- 0.86 mM for ATP; Rattus norvegicus [Okuyama 2003]
- 0.865 mM for 4-azidoiodoacetanilide (pH 7.4, 37°C); Homo sapiens [Wang 2017]
- 1.001 mM for 1-(4-acetamidophenyl)-4-(diphenylhydroxymethyl)-1H-1,2,3-triazole (pH 7.4, 37°C); Homo sapiens [Wang 2017]
- 1.048 mM for 5'-O-[[(2-alpha-D-glucopyranosyl-2,3-dihydro-1H-1,2,3-triazol-4-yl)methyl](hydroxy)phosphoryl]uridine (pH and temperature not specified in the publication); Homo sapiens [Ghirardello 2018]
- 1.14 mM for 5'-O-[[3-[(2R,3S,4S)-3,4-bis(benzyloxy)pyrrolidin-2-yl]propyl](hydroxy)phosphoryl]uridine (pH and temperature not specified in the publication); Homo sapiens [Ghirardello 2018]
- 1.439 mM for 5'-O-[[(2-beta-D-glucopyranosyl-2,3-dihydro-1H-1,2,3-triazol-4-yl)methyl](hydroxy)phosphoryl]uridine (pH and temperature not specified in the publication); Homo sapiens [Ghirardello 2018]
- 1.804 mM for 5'-O-[[3-[(2R,3S,4S)-3,4-dihydroxypyrrolidin-2-yl]propyl](hydroxy)phosphoryl]uridine (pH and temperature not specified in the publication); Homo sapiens [Ghirardello 2018]
- 1.814 mM for 5'-O-(hydroxy[3-[(2R,3R,4S,5R)-3,4,5-trihydroxypyrrolidin-2-yl]propyl]phosphoryl)uridine (pH and temperature not specified in the publication); Homo sapiens [Ghirardello 2018]
- 2.218 mM for 5'-O-(hydroxy[3-[(2R,3R)-3-hydroxypyrrolidin-2-yl]propyl]phosphoryl)uridine (pH and temperature not specified in the publication); Homo sapiens [Ghirardello 2018]
- 4 mM for NaCl (about); Rattus norvegicus [Okuyama 2003]
- 4.769 mM for 5'-O-[[3-(N-acetyl-alpha-D-glucosaminopyranosyl)propyl](hydroxy)phosphoryl]uridine (pH and temperature not specified in the publication); Homo sapiens [Ghirardello 2018]
- 45 mM for NaH2PO4; Rattus norvegicus [Okuyama 2003]
- 5.452 mM for 5'-O-[[3-[(2S,3S,4R)-3,4-dihydroxypyrrolidin-2-yl]propyl](hydroxy)phosphoryl]uridine (pH and temperature not specified in the publication); Homo sapiens [Ghirardello 2018]
- 50 mM for KCl (about); Rattus norvegicus [Okuyama 2003]
- for 3-(4-cyanobenzylthio)-1-(thiophen-2-yl)-5,6,7,8-tetrahydroisoquinoline-4-carboxylic acid (for ncOGT IC50 value is about 100-150 microM); Homo sapiens [Gross 2005]

KM:
- kinetic experiments using recombinant hOGT/XcOGT; Homo sapiens, Xanthomonas campestris pv. campestris [Dorfmueller 2011, Dorfmueller 2010]
- kinetic studies suggest that OGT functions through a random bi-bi kinetic mechanism and that the protein has three distinct binding constants for the UDPGlcNAc sugar donor; Rattus norvegicus [Kreppel 1999]
- 0.000025 mM for Nup62; Homo sapiens [Lazarus 2006]
- 0.000227 mM for Nup62; Homo sapiens [Lazarus 2006]
- 0.000545 mM for UDP-GlcNAc (extremely high affinity); Rattus norvegicus [Haltiwanger 1992]
- 0.001 mM for UDP-GlcNAc; Homo sapiens [Dorfmueller 2011]
- 0.0021 mM for UDP-GlcNAc (wild-type, pH 7.2 22°C); Homo sapiens [Rodriguez 2015]
- 0.0022 mM for UDP-GlcNAc (using calcium/calmodulin-dependent kinase IV as cosubstrate, at 37°C, pH not specified in the publication); Homo sapiens [Shen 2012]
- 0.00335 mM for OIP106 protein (apparent Km of OGT for the OID of OIP106 protein); Rattus norvegicus [Iyer 2003]
- 0.0047 mM for UDP-GlcNAc (using CARM1 protein as cosubstrate, at 37°C, pH not specified in the publication); Homo sapiens [Shen 2012]
- 0.0047 mM for UDP-N-azidoacetylglucosamine (wild-type, pH 7.2 22°C); Homo sapiens [Rodriguez 2015]
- 0.0058 mM for UDP-GlcNAc (using Nup62 protein as cosubstrate, at 37°C, pH not specified in the publication); Homo sapiens [Shen 2012]
- 0.006 mM for UDP-GlcNAc (D6 monomer); Rattus norvegicus [Kreppel 1999]
- 0.006 mM for UDP-GlcNAc (calculated from the linear regions of the reciprocal plot from 0.05 mM to 4.8 mM UDP-GlcNAc, His-p110 trimer); Rattus norvegicus [Kreppel 1999]
- 0.0067 mM for UDP-GlcNAc; Homo sapiens [Gross 2005]
- 0.007 mM for UDP-GlcNAc (using TAB1 protein as cosubstrate, at 37°C, pH not specified in the publication); Homo sapiens [Shen 2012]
- 0.0085 mM for UDP-GlcNAc (pH 7.4, 37°C); Homo sapiens [Ma 2013]
- 0.0085 mM for UDP-N-azidoacetylglucosamine (mutant C917A, pH 7.2 22°C); Homo sapiens [Rodriguez 2015]
- 0.0155 mM for UDP-GlcNAc (mutant C917A, pH 7.2 22°C); Homo sapiens [Rodriguez 2015]
- 0.0178 mM for UDP-GlcNAc (pH 7.5, temperature not specified in the publication); Drosophila melanogaster [Mariappa 2015]
- 0.035 mM for UDP-GlcNAc (calculated from the linear regions of the reciprocal plot from 0.05 mM to 4.8 mM UDP-GlcNAc, His-p110 trimer); Rattus norvegicus [Kreppel 1999]
- 0.06 mM for UDP-GlcNAc (D6 monomer); Rattus norvegicus [Kreppel 1999]
- 0.107 mM for PGGSTPVSSANMM (His-p110 trimer); Rattus norvegicus [Kreppel 1999]
- 0.1418 mM for UDP-6-deoxy-GlcNAc (pH 7.4, 37°C); Homo sapiens [Ma 2013]
- 0.16 mM for YSDSPSTST; Homo sapiens [Zhang 2009]
- 0.17 mM for UDP-GlcNAc; Homo sapiens [Zhang 2009]
- 0.1757 mM for UDP-N-acetyl-alpha-D-glucosamine (37°C, pH not specified in the publication, enzyme form without O-GlcNAcylation); Homo sapiens [Liu 2019]
- 0.1805 mM for UDP-N-acetyl-alpha-D-glucosamine (37°C, pH not specified in the publication, O-GlcNAcylated enzyme); Homo sapiens [Liu 2019]
- 0.215 mM for PGGSTPVSSANMM (D6 monomer); Rattus norvegicus [Kreppel 1999]
- 0.217 mM for UDP-GlcNAc (calculated from the linear regions of the reciprocal plot from 0.05 mM to 4.8 mM UDP-GlcNAc, His-p110 trimer); Rattus norvegicus [Kreppel 1999]
- 0.2821 mM for UDP-GlcNPr (pH 7.4, 37°C); Homo sapiens [Ma 2013]
- 0.3695 mM for UDP-4-deoxy-GalNAc (pH 7.4, 37°C); Homo sapiens [Ma 2013]
- 1.1 mM for UDP-GlcNAc (GtfA-GtfB complex, pH 7.5, 37°C); Streptococcus pneumoniae TIGR4 [Shi 2014]
- 11.8 mM for UDP-GlcNAc (isolated core enzyme GtfA, pH 7.5, 37°C); Streptococcus pneumoniae TIGR4 [Shi 2014]

References:
[Haltiwanger 1992] Haltiwanger, R.S.; Blomberg, M.A.; Hart, G.W. Glycosylation of nuclear and cytoplasmic proteins. Purification and characterization of a uridine diphospho-N-acetylglucosamine:polypeptide beta-N-acetylglucosaminyltransferase (1992), J. Biol. Chem., 267, 9005-9013.
[Lubas 2000] Lubas, W.A.; Hanover, J.A. Functional expression of O-linked GlcNAc transferase: domain structure and substrate specificity (2000), J. Biol. Chem., 275, 10983-10988.
[Andrali 2005] Andrali, S.S.; Marz, P.; Ozcan, S. Ataxin-10 interacts with O-GlcNAc transferase OGT in pancreatic beta cells (2005), Biochem. Biophys. Res. Commun., 337, 149-153.
[Zachara 2004] Zachara, N.E.; O'Donnell, N.; Cheung, W.D.; Mercer, J.J.; Marth, J.D.; Hart, G.W. Dynamic O-GlcNAc modification of nucleocytoplasmic proteins in response to stress: A survival response of mammalian cells (2004), J. Biol. Chem., 279, 30133-30142.
[Lazarus 2005] Lazarus, B.D.; Roos, M.D.; Hanover, J.A. Mutational analysis of the catalytic domain of O-linked N-acetylglucosaminyl transferase (2005), J. Biol. Chem., 280, 35537-35544.
[Maerz 2006] Maerz, P.; Stetefeld, J.; Bendfeldt, K.; Nitsch, C.; Reinstein, J.; Shoeman, R.L.; Dimitriades-Schmutz, B.; Schwager, M.; Leiser, D.; Ozcan, S.; Otten, U.; Ozbek, S. Ataxin-10 interacts with O-linked beta-N-acetylglucosamine transferase in the brain (2006), J. Biol. Chem., 281, 20263-20270.
[Whelan 2008] Whelan, S.A.; Lane, M.D.; Hart, G.W. Regulation of the O-linked beta-N-acetylglucosamine transferase by insulin signaling (2008), J. Biol. Chem., 283, 21411-21417.
[Martinez-Fleites 2008] Martinez-Fleites, C.; Macauley, M.S.; He, Y.; Shen, D.L.; Vocadlo, D.J.; Davies, G.J. Structure of an O-GlcNAc transferase homolog provides insight into intracellular glycosylation (2008), Nat. Struct. Mol. Biol., 15, 764-765.
[Akimoto 2001] Akimoto, Y.; Kreppel, L.K.; Hirano, H.; Hart, G.W. Hyperglycemia and the O-GlcNAc transferase in rat aortic smooth muscle cells: elevated expression and altered patterns of O-GlcNAcylation (2001), Arch. Biochem. Biophys., 389, 166-175.
[Yang 2010] Yang, W.H.; Park, S.Y.; Ji, S.; Kang, J.G.; Kim, J.-E.; Song, H.; Mook-Jung, I.; Choe, K.-M.; Cho, J.W. O-GlcNAcylation regulates hyperglycemia-induced GPX1 activation (2010), Biochem. Biophys. Res. Commun., 391, 756-761.
[Zhang 2009] Zhang, L.; Ren, F.; Li, J.; Ma, X.; Wang, P. A modified coupled enzyme method for O-linked GlcNAc transferase activity assay (2009), Biol. Proced. Online, 11, 170-183.
[Golks 2007] Golks, A.; Tran, T.T.; Goetschy, J.F.; Guerini, D. Requirement for O-linked N-acetylglucosaminyltransferase in lymphocytes activation (2007), EMBO J., 26, 4368-4379.
[Lazarus 2006] Lazarus, B.D.; Love, D.C.; Hanover, J.A. Recombinant O-GlcNAc transferase isoforms: identification of O-GlcNAcase, yes tyrosine kinase, and tau as isoform-specific substrates (2006), Glycobiology, 16, 415-421.
[Lima 2010] Lima, V.V.; Giachini, F.R.; Carneiro, F.S.; Carneiro, Z.N.; Saleh, M.A.; Pollock, D.M.; Fortes, Z.B.; Carvalho, M.H.; Ergul, A.; Webb, R.C.; Tostes, R.C. O-GlcNAcylation contributes to augmented vascular reactivity induced by endothelin 1 (2010), Hypertension, 55, 180-188.
[Gross 2005] Gross, B.J.; Kraybill, B.C.; Walker, S. Discovery of O-GlcNAc transferase inhibitors (2005), J. Am. Chem. Soc., 127, 14588-14589.
[Kreppel 1999] Kreppel, L.K.; Hart, G.W. Regulation of a cytosolic and nuclear O-GlcNAc transferase. Role of the tetratricopeptide repeats (1999), J. Biol. Chem., 274, 32015-32022.
[Gao 2001] Gao, Y.; Wells, L.; Comer, F.I.; Parker, G.J.; Hart, G.W. Dynamic O-glycosylation of nuclear and cytosolic proteins: cloning and characterization of a neutral, cytosolic beta-N-acetylglucosaminidase from human brain (2001), J. Biol. Chem., 276, 9838-9845.
[Iyer 2003] Iyer, S.P.; Hart, G.W. Roles of the tetratricopeptide repeat domain in O-GlcNAc transferase targeting and protein substrate specificity (2003), J. Biol. Chem., 278, 24608-24616.
[Taylor 2008] Taylor, R.P.; Parker, G.J.; Hazel, M.W.; Soesanto, Y.; Fuller, W.; Yazzie, M.J.; McClain, D.A. Glucose deprivation stimulates O-GlcNAc modification of proteins through up-regulation of O-linked N-acetylglucosaminyltransferase (2008), J. Biol. Chem., 283, 6050-6057.
[Okuyama 2003] Okuyama, R.; Marshall, S. UDP-N-acetylglucosaminyl transferase (OGT) in brain tissue: temperature sensitivity and subcellular distribution of cytosolic and nuclear enzyme (2003), J. Neurochem., 86, 1271-1280.
[Dorfmueller 2011] Dorfmueller, H.C.; Borodkin, V.S.; Blair, D.E.; Pathak, S.; Navratilova, I.; van Aalten, D.M. Substrate and product analogues as human O-GlcNAc transferase inhibitors (2011), Amino Acids, 40, 781-972.
[Dorfmueller 2010] Dorfmueller, H.C.; Borodkin, V.S.; Blair, D.E.; Pathak, S.; Navratilova, I.; van Aalten, D.M. Substrate and product analogues as human O-GlcNAc transferase inhibitors (2010), Amino Acids, 40, 781-792.
[Sakaidani 2012] Sakaidani, Y.; Ichiyanagi, N.; Saito, C.; Nomura, T.; Ito, M.; Nishio, Y.; Nadano, D.; Matsuda, T.; Furukawa, K.; Okajima, T. O-linked-N-acetylglucosamine modification of mammalian Notch receptors by an atypical O-GlcNAc transferase Eogt1 (2012), Biochem. Biophys. Res. Commun., 419, 14-19.
[Tvaroska 2012] Tvaroska, I.; Kozmon, S.; Wimmerova, M.; Koca, J. Substrate-assisted catalytic mechanism of O-GlcNAc transferase discovered by quantum mechanics/molecular mechanics investigation (2012), J. Am. Chem. Soc., 134, 15563-15571.
[Shen 2012] Shen, D.L.; Gloster, T.M.; Yuzwa, S.A.; Vocadlo, D.J. Insights into O-linked N-acetylglucosamine (O-GlcNAc) processing and dynamics through kinetic analysis of O-GlcNAc transferase and O-GlcNAcase activity on protein substrates (2012), J. Biol. Chem., 287, 15395-15408.
[Jiang 2012] Jiang, J.; Lazarus, M.B.; Pasquina, L.; Sliz, P.; Walker, S. A neutral diphosphate mimic crosslinks the active site of human O-GlcNAc transferase (2012), Nat. Chem. Biol., 8, 72-77.
[Lazarus 2012] Lazarus, M.B.; Jiang, J.; Gloster, T.M.; Zandberg, W.F.; Whitworth, G.E.; Vocadlo, D.J.; Walker, S. Structural snapshots of the reaction coordinate for O-GlcNAc transferase (2012), Nat. Chem. Biol., 8, 966-968.
[Xu 2012] Xu, J.; Wang, S.; Viollet, B.; Zou, M.H. Regulation of the proteasome by AMPK in endothelial cells: the role of O-GlcNAc transferase (OGT) (2012), PLoS ONE, 7, e36717.
[Liu 2012] Liu, Y.; Li, X.; Yu, Y.; Shi, J.; Liang, Z.; Run, X.; Li, Y.; Dai, C.L.; Grundke-Iqbal, I.; Iqbal, K.; Liu, F.; Gong, C.X. Developmental regulation of protein O-GlcNAcylation, O-GlcNAc transferase, and O-GlcNAcase in mammalian brain (2012), PLoS ONE, 7, e43724.
[Borodkin 2014] Borodkin, V.S.; Schimpl, M.; Gundogdu, M.; Rafie, K.; Dorfmueller, H.C.; Robinson, D.A.; van Aalten, D.M. Bisubstrate UDP-peptide conjugates as human O-GlcNAc transferase inhibitors (2014), Biochem. J., 457, 497-502.
[Im 2016] Im, J. Synthesis of a benzene-containing C1-phosphonate analogue of UDP-GlcNAc for the inhibition of O-GlcNAc transferase (2016), Bull. Korean Chem. Soc., 37, 7-12.
[Shi 2014] Shi, W.W.; Jiang, Y.L.; Zhu, F.; Yang, Y.H.; Shao, Q.Y.; Yang, H.B.; Ren, Y.M.; Wu, H.; Chen, Y.; Zhou, C.Z. Structure of a novel O-linked N-acetyl-D-glucosamine (O-GlcNAc) transferase, GtfA, reveals insights into the glycosylation of pneumococcal serine-rich repeat adhesins (2014), J. Biol. Chem., 289, 20898-20907.
[Rodriguez 2015] Rodriguez, A.C.; Yu, S.H.; Li, B.; Zegzouti, H.; Kohler, J.J. Enhanced transfer of a photocross-linking N-acetylglucosamine (GlcNAc) analog by an O-GlcNAc transferase mutant with converted substrate specificity (2015), J. Biol. Chem., 290, 22638-22648.
[Mariappa 2015] Mariappa, D.; Zheng, X.; Schimpl, M.; Raimi, O.; Ferenbach, A.; Müller, H.; Van Aalten, D. Dual functionality of O-GlcNAc transferase is required for Drosophila development (2015), Open Biology, 5, 15023.
[Ma 2013] Ma, X.; Liu, P.; Yan, H.; Sun, H.; Liu, X.; Zhou, F.; Li, L.; Chen, Y.; Muthana, M.M.; Chen, X.; Wang, P.G.; Zhang, L. Substrate specificity provides insights into the sugar donor recognition mechanism of O-GlcNAc transferase (OGT) (2013), PLoS ONE, 8, e63452.
[Trapannone 2016b] Trapannone, R.; Rafie, K.; van Aalten, D.M. O-GlcNAc transferase inhibitors current tools and future challenges (2016), Biochem. Soc. Trans., 44, 88-93 .
[Ghirardello 2018] Ghirardello, M.; Perrone, D.; Chinaglia, N.; Sadaba, D.; Delso, I.; Tejero, T.; Marchesi, E.; Fogagnolo, M.; Rafie, K.; van Aalten, D.M.F.; Merino, P. UDP-GlcNAc analogues as inhibitors of O-GlcNAc transferase (OGT) spectroscopic, computational, and biological studies (2018), Chemistry, 24, 7264-7272 .
[Martin 2018] Martin, S.E.S.; Tan, Z.W.; Itkonen, H.M.; Duveau, D.Y.; Paulo, J.A.; Janetzko, J.; Boutz, P.L.; Toerk, L.; Moss, F.A.; Thomas, C.J.; Gygi, S.P.; Lazarus, M.B.; Walker, S. Structure-based evolution of low nanomolar O-GlcNAc transferase inhibitors (2018), J. Am. Chem. Soc., 140, 13542-13545 .
[Liu 2019] Liu, L.; Li, L.; Ma, C.; Shi, Y.; Liu, C.; Xiao, Z.; Zhang, Y.; Tian, F.; Gao, Y.; Zhang, J.; Ying, W.; Wang, P.G.; Zhang, L. O-GlcNAcylation of Thr12/Ser56 in short-form O-GlcNAc transferase (sOGT) regulates its substrate selectivity (2019), J. Biol. Chem., 294, 16620-16633 .
[Wang 2017] Wang, Y.; Zhu, J.; Zhang, L. Discovery of cell-permeable O-GlcNAc transferase inhibitors via tethering in situ click chemistry (2017), J. Med. Chem., 60, 263-272 .